Regulon: FMN regulon
Species: Thermosipho melanesiensis BI429
Database: RegPrecise 3
Biological process: Riboflavin biosynthesis
Effector: Flavin mononucleotide
Regulator family: RF00050
Regulog: FMN - Thermotogales
Regulator type: RNA regulatory element
Size: 4 genes in 1 operons
Method: comparative genomics reconstruction; positions are relative to the first gene's start codon

Regulated operons:
- ribD-ribE-ribBA-ribH. Element: TGCTATATGCATTTA... at -46 (score 119.5). Genes: ribD (Tmel_0045): Diaminohydroxyphosphoribosylaminopyrimidine deaminase (EC 3.5.4.26) / 5-amino-6-(5-phosphoribosylamino)uracil reductase (EC 1.1.1.193); ribE (Tmel_0044): Riboflavin synthase alpha chain (EC 2.5.1.9); ribBA (Tmel_0043): 3,4-dihydroxy-2-butanone 4-phosphate synthase / GTP cyclohydrolase II (EC 3.5.4.25); ribH (Tmel_0042): 6,7-dimethyl-8-ribityllumazine synthase (EC 2.5.1.9).
